# α-CGRP-(8-37) (human)
Type: peptide

Targets:
- AM1 receptor [CALCRL|RAMP2] (antagonist; pKi 5.0-7.0; human; PMID 9620797, 11693189)
- AM2 receptor [CALCRL|RAMP3] (antagonist; pKi 6.5; human; PMID 11693189, 10347248)
- AMY1 receptor [CALCR|RAMP1] (antagonist; pKB 6.6; human; PMID 15692146)
- AMY3 receptor [CALCR|RAMP3] (antagonist; pKB 6.2; human; PMID 15692146)
- CGRP receptor [CALCRL|RAMP1] (antagonist; pKi 9.2-9.6; human; PMID 9620797, 11693189)